MNXR116806: RXN-11253.c

Reaction: 2 a reduced two electron carrier + (1E,6E)-1-(4-hydroxyphenyl)-7-phenylhepta-1,6-diene-3,5-dione = 2 Acceptor + (4E,6E)-1-(4-hydroxyphenyl)-7-phenylhepta-4,6-dien-3-one + H2O
Not balanced or not checked.
Compounds:
- a reduced two electron carrier (MNXM36; metacycM:Donor-H2), H4*, charge 0, SMILES [H][*]([H])([H])[H]
- (1E,6E)-1-(4-hydroxyphenyl)-7-phenylhepta-1,6-diene-3,5-dione (MNXM9384; metacycM:CPD-12207), C19H16O3, charge 0, SMILES O=C(/C=C/C1=CC=CC=C1)CC(=O)/C=C/C1=CC=C(O)C=C1
- Acceptor (MNXM8975; keggC:C00028)
- (4E,6E)-1-(4-hydroxyphenyl)-7-phenylhepta-4,6-dien-3-one (MNXM9425; metacycM:CPD-12205), C19H18O2, charge 0, SMILES O=C(/C=C/C=C/C1=CC=CC=C1)CCC1=CC=C(O)C=C1
- H2O (WATER; mnx:WATER), H2O, charge 0, SMILES [H]O[H]

The same reaction in each source database:
- MetaCyc RXN-11253: (1E,6E)-1-(4-hydroxyphenyl)-7-phenylhepta-1,6-diene-3,5-dione + 2 a reduced two electron carrier => (4E,6E)-1-(4-hydroxyphenyl)-7-phenylhepta-4,6-dien-3-one + H2O + 2 an oxidized electron carrier
- ModelSEED rxn21579 (RXN-11253.c): (1E,6E)-1-(4-hydroxyphenyl)-7-phenylhepta-1,6-diene-3,5-dione + 2 Donor-H2 = H2O + 2 Acceptor + (4E,6E)-1-(4-hydroxyphenyl)-7-phenylhepta-4,6-dien-3-one
